Relations of Homo sapiens CLEC6A in Comparative Toxicogenomics Database, through Pathway Commons

CLEC6A is affected by all-trans-retinoic acid [PMID 33167477]; bisphenol F [PMID 31601247]; fulvestrant [PMID 31601247]; paraquat [PMID 34097952].